Curated chemical-gene interactions, Comparative Toxicogenomics Database
Organism: Dugesia japonica

Effects on cell and tissue processes:
- the compound inhibits the reaction [diazoxon results in decreased acetylcholinesterase activity] (PMID 27990564)

Compound: pralidoxime (MeSH C028797)
